(+)-cis-3,4-Dihydrophenanthrene-3,4-diol (cpd02726) in ModelSEED biochemistry

formula C14H12O2, charge 0, mass 212.0; SMILES O[C@@H]1c2c(ccc3ccccc23)C=C[C@@H]1O; InChIKey FOTICWSJABVKPW-JSGCOSHPSA-N

Synonyms: (3S,4R)-3,4-dihydrophenanthrene-3,4-diol; cis-3,4-Dihydroxy-3,4-dihydrophenanthrene

KEGG C04468; MetaCyc CPD-13486; ChEBI 15386

Formed in:
- NAD + Phenanthrene => NADH + O2 + H+ + (+)-cis-3,4-Dihydrophenanthrene-3,4-diol (rxn04075, EC 1.13.11.-)
- NADH + O2 + H+ + Phenanthrene => NAD + (+)-cis-3,4-Dihydrophenanthrene-3,4-diol (rxn06984, EC 1.13.11.-)
Consumed in:
- NAD + (+)-cis-3,4-Dihydrophenanthrene-3,4-diol => NADH + H+ + Phenanthrene-3,4-diol (rxn02899, EC 1.3.1.49)